Dysregulation of signaling pathways in AD: Mutation of PSEN-1 gene triggers the activation of GSK3B signaling pathway through inhibition of the neuroprotective PP2 A
Targeting of PP2 A/GSK3β/PTEN Axis in Alzheimer Disease: The Mooting Evidence, Divine, and Devil. Saad Misfer Alqahtani, et al. Cell Mol Neurobiol. 2025 Dec;45(NA). PMC12008108, F2

Dysregulation of signaling pathways in AD: Mutation of PSEN-1 gene triggers the activation of GSK3β signaling pathway through inhibition of the neuroprotective PP2 A. Augmentation of GSK3β signaling pathway leads to mitochondrial dysfunction and activation of mTOR signaling, which through inhibition of AMPK inhibits autophagy and induces neurodegeneration. GSK3β by activating PTEN results in direct neurodegeneration. In addition, over-activated GSK3β promotes tau protein hyperphosphorylation with formation of NFTs which induce neurodegeneration. Progressive neurodegeneration is linked with the development and progression of AD

Candidate Homo sapiens genes, from OCR of the figure and alias matching: PTPA, PSEN1, GSK3A, GSK3B, MAPT, MTOR, PRKAA1, PRKAA2, PRKAB1, PRKAB2, PRKAG1, PRKAG2, PRKAG3
